Relations of Homo sapiens MFSD11 in Comparative Toxicogenomics Database, through Pathway Commons

MFSD11 is affected by 4,4'-sulfonyldiphenol [PMID 31601247]; FR900359 [PMID 37730182]; acrylamide [PMID 28959563, 32763439]; aflatoxin B1 [PMID 27153756]; bisphenol F [PMID 31601247]; crocidolite asbestos [PMID 29523930]; cyclosporin A [PMID 27989131]; fulvestrant [PMID 31601247]; paracetamol [PMID 22230336, 33387578]; quercetin [PMID 21632981]; valproic acid [PMID 23179753, 25192806, 28001369].